MNXR170061: reaction in the MetaNetX namespace

Reaction: reduced [NADPH--hemoprotein reductase] + testosterone + O2 = oxidized [NADPH--hemoprotein reductase] + 11beta,17beta-dihydroxyandrost-4-ene-3-one + H2O
Not balanced or not checked.

The same reaction in each source database:
- Rhea 53444: testosterone + reduced [NADPH--hemoprotein reductase] + O2 = 11beta,17beta-dihydroxyandrost-4-ene-3-one + oxidized [NADPH--hemoprotein reductase] + H2O + H(+)
